COX1 (SGD:S000007260)
GO-CAM causal activity model. Organism: Saccharomyces cerevisiae S288C.

Annotated activities:
- COX1 acts in aerobic respiration [mutant phenotype: PMID 9724417]
- COX1 acts in mitochondrial electron transport, cytochrome c to oxygen [direct assay: PMID 1331058]
Other statements:
- COX1 (contributes to cytochrome-c oxidase activity) [direct assay: PMID 1331058]
- COX1 (located in mitochondrion) [high throughput direct assay: PMID 16823961]
- COX1 (part of respiratory chain complex IV) [direct assay: PMID 1331058]